Ortholog: DNA replication protein DnaT
KEGG ortholog K02317
Symbol: dnaT

Pathways
- Homologous recombination (map03440)

Functional classification
- KEGG Orthology (KO) > Brite Hierarchies > Protein families: genetic information processing > DNA repair and recombination proteins
- DNA repair and recombination proteins > Prokaryotic type > DSBR (double strand breaks repair) > HR (homologous recombination) > RecBC pathway proteins

Genes in model organisms
- Escherichia coli K-12 MG1655: dnaT

References
- Liu J et al. The ordered assembly of the phiX174-type primosome. III. PriB facilitates complex formation between PriA and DnaT. J Biol Chem 271:15656-61 (1996) PMID:8663106
